The MICOS Complex (MICOS-C) Family (TC 8.A.156)
===============================================

Transporter Classification Database family. Class 8: Accessory Factors Involved in Transport; subclass 8.A: Auxiliary transport proteins.

The MICOS Complex (MICOS-C) Family Thylakoids are flattened sacs while cristae are parts of the inner mitochondrial membrane, connected by the crista junction, but the crista lumen is separated from the intermembrane space. The shape of thylakoids and cristae involves membranes with small (5-30 nm) radii of curvature. The mechanism of curvature is largely a function of Curt proteins in thylakoids and Mitochondrial Organising Site and Crista Organising Centre proteins as well as oligomeric FOF1 ATP synthase in cristae. A subordinate, or minimal, role is attributable to lipids with areas of their head group greater (convex leaflet) or smaller (concave leaflet) than the area of the lipid tail (Raven 2020). Examples of the latter group are monogalactosyl-diglycerides in thylakoids and cardiolipins in cristae. The volume per unit area on the lumen side of the membrane is less than that of the chloroplast stroma or cyanobacterial cytosol for thylakoids, and mitochondrial matrix for cristae. A low volume per unit area of thylakoids and cristae means a small lumen width that is the average of wider spaces between lipid parts of the membranes and the narrower gaps dominated by extra-membrane components of transmembrane proteins. These structural constraints have important implications for the movement of the electron carriers plastocyanin and cytochrome c6 (thylakoids) and cytochrome c (cristae) and hence the separation of the membrane-associated electron donors to, and electron acceptors from, these water-soluble electron carriers. The donor/acceptor pairs, are the cytochrome fb6Fenh complex and P700(+) in thylakoids, and Complex III and Complex IV of cristae. The other energy flux parallel to the membranes is that of the proton motive force generated by redox-powered H+ pumps into the lumen to the proton motive force use in ATP synthesis by H+ flux from the lumen through the ATP synthase. For both the electron transport and proton motive force movements, concentration differences of reduced and oxidised electron carriers and protonated and deprotonated pH buffers are involved. The need for diffusion along a congested route of these energy transfer agents may limit the separation of sources and sinks parallel to the membranes of thylakoids and cristae (Raven 2020).